MNXR147823: UDP-N-acetyl-alpha-D-glucosamine:beta-D-galactosyl-(1->4)-N-acetyl-beta-D-glucosaminyl-R beta-1,3-acetyl-D-glucosaminyltransferase

Reaction: UDP + an N-acetyl-beta-D-glucosaminyl-(1->3)-beta-D-galactosyl-(1->4)-N-acetyl-beta-D-glucosaminyl derivative = UDP-N-acetyl-alpha-D-glucosamine + beta-D-Galactosyl-(1->4)-N-acetyl-beta-D-glucosaminyl-R
Not balanced or not checked.
Compounds:
- UDP (MNXM1102128; chebi:58223), C9H11N2O12P2, charge -3, SMILES O=C1C=CN([C@@H]2O[C@H](COP(=O)([O-])OP(=O)([O-])[O-])[C@@H](O)[C@H]2O)C(=O)N1
- an N-acetyl-beta-D-glucosaminyl-(1->3)-beta-D-galactosyl-(1->4)-N-acetyl-beta-D-glucosaminyl derivative (MNXM730725; chebi:134090), C22H37N2O16*, charge 0, SMILES [*]O[C@@H]1O[C@H](CO)[C@@H](O[C@@H]2O[C@H](CO)[C@H](O)[C@H](O[C@@H]3O[C@H](CO)[C@@H](O)[C@H](O)[C@H]3NC(C)=O)[C@H]2O)[C@H](O)[C@H]1NC(C)=O
- UDP-N-acetyl-alpha-D-glucosamine (MNXM1104529; chebi:57705), C17H25N3O17P2, charge -2, SMILES CC(=O)N[C@H]1[C@@H](OP(=O)([O-])OP(=O)([O-])OC[C@H]2O[C@@H](N3C=CC(=O)NC3=O)[C@H](O)[C@@H]2O)O[C@H](CO)[C@@H](O)[C@@H]1O
- beta-D-Galactosyl-(1->4)-N-acetyl-beta-D-glucosaminyl-R (MNXM730687; keggC:C00694), C14H24NO11*, charge 0, SMILES [*]O[C@@H]1O[C@H](CO)[C@@H](O[C@@H]2O[C@H](CO)[C@H](O)[C@H](O)[C@H]2O)[C@H](O)[C@H]1NC(C)=O
EC numbers: 2.4.1.149 (N-acetyllactosaminide beta-1,3-N-acetylglucosaminyltransferase)

The same reaction in each source database:
- KEGG R02789 (UDP-N-acetyl-alpha-D-glucosamine:beta-D-galactosyl-(1->4)-N-acetyl-beta-D-glucosaminyl-R beta-1,3-acetyl-D-glucosaminyltransferase): UDP-N-acetyl-alpha-D-glucosamine + beta-D-Galactosyl-(1->4)-N-acetyl-beta-D-glucosaminyl-R <=> UDP + N-Acetyl-beta-D-glucosaminyl-1,3-beta-D-galactosyl-1,4-N-acetyl-D-glucosaminyl-R
